RA-dependent non-transcriptional involvement in neurite outgrowth
Retinoic acid signaling in axonal regeneration. Radhika Puttagunta, et al. Front Mol Neurosci. 2011;4:59. PMC3249608, F2

RA-dependent non-transcriptional involvement in neurite outgrowth. Inhibition of PTEN leads to increased levels of PIP3 via PI3K. This in turn activates AKT by phosphorylation. Active pAKT has many functions such as the inhibition of GSK-3, Bad, or Bax, conversely it can activate Raf, RacI, and NF-κB. Recently in axonal regeneration it has been shown that active pAKT leads to the activation of the mTOR pathway (which can be inhibited via rapamycin). This leads to increased protein synthesis and ribosome biogenesis as well as cell growth through the phosphorylation of the ribosomal protein S6 and the release of the eukaryotic initiation factor 4E (eIF-4E) from inhibition. RA-RARβsignaling has shown an inhibition of PTEN and a direct activation of pAKT in two separate studies. It will be of interest to examine if RA signaling induces downstream mTOR signaling in axonal regeneration.

Automatic matches of the figure's words to Homo sapiens gene names (unchecked): PDK1, PDK2, RAC1, PTEN, BAD, BAX, MTOR
